adhesion
Organism: Homo sapiens
Source: HGNC, functional category of intercellular communication

Members (232):
- ADGRA1, ADGRA2, ADGRA3, ADGRB1, ADGRB2, ADGRB3, ADGRD1, ADGRD2, ADGRE1, ADGRE2, ADGRE3, ADGRE4P, ADGRE5, ADGRF1, ADGRF2P, ADGRF3, ADGRF4, ADGRF5, ADGRG1, ADGRG2, ADGRG3, ADGRG4, ADGRG5, ADGRG6, ADGRG7, ADGRL1, ADGRL2, ADGRL3, ADGRL4, ADGRV1, ALCAM, BCAM, BOC, CADM1, CADM2, CADM3, CADM4, CD2, CD244, CD28, CD47, CD58, CD84, CD96, CDH1, CDH10, CDH11, CDH12, CDH13, CDH15
- CDH16, CDH17, CDH18, CDH19, CDH2, CDH20, CDH22, CDH23, CDH24, CDH26, CDH3, CDH4, CDH5, CDH6, CDH7, CDH8, CDH9, CDHR1, CDHR2, CDHR3, CDHR4, CDHR5, CELSR1, CELSR2, CELSR3, CHL1, CLMP, CLRN1, CLRN2, CLRN3, CLSTN1, CLSTN2, CLSTN3, CXADR, DCHS1, DCHS2, DSCAM, DSCAML1, ESAM, F11R, FAT1, FAT2, FAT3, FAT4, FGFRL1, GPA33, ICAM1, ICAM2, ICAM3, ICAM4
- ICAM5, IGSF11, IGSF5, IZUMO1, IZUMO1R, JAM2, JAM3, JAML, L1CAM, LILRB2, LRFN1, LRFN2, LRFN3, LRFN4, LRFN5, LRRC4, LRRC4B, LRRC4C, LSAMP, MADCAM1, MCAM, MPZ, MPZL2, NCAM1, NCAM2, NECTIN2, NECTIN3, NECTIN4, NEGR1, NEO1, NFASC, NLGN1, NLGN2, NLGN3, NLGN4X, NLGN4Y, NRCAM, NRXN1, NRXN2, NRXN3, NTM, OPCML, PCDH1, PCDH10, PCDH11X, PCDH11Y, PCDH12, PCDH15, PCDH17, PCDH18
- PCDH19, PCDH20, PCDH7, PCDH8, PCDH9, PCDHA1, PCDHA10, PCDHA11, PCDHA12, PCDHA13, PCDHA2, PCDHA3, PCDHA4, PCDHA5, PCDHA6, PCDHA7, PCDHA8, PCDHA9, PCDHAC1, PCDHAC2, PCDHB1, PCDHB10, PCDHB11, PCDHB12, PCDHB13, PCDHB14, PCDHB15, PCDHB16, PCDHB18P, PCDHB2, PCDHB3, PCDHB4, PCDHB5, PCDHB6, PCDHB7, PCDHB8, PCDHB9, PCDHGA1, PCDHGA10, PCDHGA11, PCDHGA12, PCDHGA2, PCDHGA3, PCDHGA4, PCDHGA5, PCDHGA6, PCDHGA7, PCDHGA8, PCDHGA9, PCDHGB1
- PCDHGB2, PCDHGB3, PCDHGB4, PCDHGB5, PCDHGB6, PCDHGB7, PCDHGC3, PCDHGC4, PCDHGC5, PECAM1, PTPRM, PVR, RET, ROBO1, ROBO2, SDK1, SELE, SELL, SELP, SIGLECL1, SIRPA, SIRPG, SLAMF1, SLAMF6, THY1, UNC5A, UNC5B, UNC5D, VCAM1, VSIG1, VSIG2, VSIG8